A lipid-related gene of Danio rerio (LIPID MAPS Proteome Database).

GO function: alpha-N-acetylneuraminate alpha-2,8-sialyltransferase activity (ISS); sialyltransferase activity (IDA)
GO process: protein glycosylation (IEA); sialylation (IDA)
GO component: integral component of Golgi membrane (IEA)
Domains: Glycosyl transferase, family 29; Sialyltransferase

Together, these records describe st8sia4, ST8 alpha-N-acetyl-neuraminide alpha-2,8-sialyltransferase 4 (Danio rerio).